Ligand: BWC0977
Type: synthetic organic

Targets:
DNA gyrase [gyrA|gyrB] (inhibitor, inhibition; pIC50 8.4; escherichia coli)
DNA topoisomerase 4 [parC|parE] (inhibitor, inhibition; pIC50 8.0; escherichia coli)